Organism: Rhodopseudomonas palustris (strain ATCC BAA-98 / CGA009)

Sub-pathway: dimethylallyl diphosphate from (2E)-4-hydroxy-3-methylbutenyl diphosphate
Step 1 of 1: 4-hydroxy-3-methylbut-2-enyl diphosphate reductase 1, gene ispH1 (RPA3734), UniProt Q6N3G0, EC 1.17.7.4
  isopentenyl diphosphate + 2 oxidized [2Fe-2S]-[ferredoxin] + H2O = (2E)-4-hydroxy-3-methylbut-2-enyl diphosphate + 2 reduced [2Fe-2S]-[ferredoxin] + 2 H(+) [RHEA:24488]
  dimethylallyl diphosphate + 2 oxidized [2Fe-2S]-[ferredoxin] + H2O = (2E)-4-hydroxy-3-methylbut-2-enyl diphosphate + 2 reduced [2Fe-2S]-[ferredoxin] + 2 H(+) [RHEA:24825]
  Cofactors: [4Fe-4S] cluster
  Evidence for the pathway: by sequence model
Step 1 of 1: 4-hydroxy-3-methylbut-2-enyl diphosphate reductase 2, gene ispH2 (RPA4271), UniProt Q6N1Y1, EC 1.17.7.4
  isopentenyl diphosphate + 2 oxidized [2Fe-2S]-[ferredoxin] + H2O = (2E)-4-hydroxy-3-methylbut-2-enyl diphosphate + 2 reduced [2Fe-2S]-[ferredoxin] + 2 H(+) [RHEA:24488]
  dimethylallyl diphosphate + 2 oxidized [2Fe-2S]-[ferredoxin] + H2O = (2E)-4-hydroxy-3-methylbut-2-enyl diphosphate + 2 reduced [2Fe-2S]-[ferredoxin] + 2 H(+) [RHEA:24825]
  Cofactors: [4Fe-4S] cluster
  Evidence for the pathway: by sequence model

Pathway: dimethylallyl diphosphate biosynthesis (isoprenoid biosynthesis) in Rhodopseudomonas palustris (strain ATCC BAA-98 / CGA009).
